Chloroalkane and chloroalkene degradation in an organism that the file does not name
Subsystem of OptFlux repository model iCyj826, a genome-scale metabolic model of an organism that the file does not name. It holds 5 reactions and 4 genes.
The model file names no subsystems; reactions are grouped by the subsystem or pathway that their identifiers have in BiGG, VMH, KEGG or MetaCyc, so a group may be only a fragment of its pathway.

- H2O + cis-1,3-Dichloropropene ⇌ H+ + cis-3-Chloro-2-propene-1-ol + Cl- in the cytosol. cis-1,3-Dichloropropene chlorohydrolase (EC 3.8.1.5), encoded by Cyan7822_5683 or Cyan7822_6597.
- H2O + trans-1,3-Dichloropropene ⇌ H+ + trans-3-Chloro-2-propene-1-ol + Cl- in the cytosol. trans-1,3-Dichloropropene chlorohydrolase (EC 3.8.1.5), encoded by Cyan7822_5683 or Cyan7822_6597.
- H2O + Dutch liquid ⇌ H+ + Cl- + 2-Chloroethanol in the cytosol. 1,2-Dichloroethane halidohydrolase (EC 3.8.1.5), encoded by Cyan7822_5683 or Cyan7822_6597.
- NAD + trans-3-Chloro-2-propene-1-ol ⇌ NADH + H+ + 3-Chloroallyl aldehyde in the cytosol. trans-3-Chloro-2-propene-1-ol:NAD+ oxidoreductase (EC 1.1.1.1), encoded by (Cyan7822_1604) and (Cyan7822_3475).
- NAD + cis-3-Chloro-2-propene-1-ol ⇌ NADH + H+ + cis-3-Chloroallyl aldehyde in the cytosol. cis-3-Chloro-2-propene-1-ol:NAD+ oxidoreductase (EC 1.1.1.1), encoded by (Cyan7822_1604) and (Cyan7822_3475).